Pathway figure: STAT3 signaling pathway: STAT3 activation is initiated by upstream activity including ligand binding by (a) cytokines (IL-6 and non-IL-6 family members), (b) growth factors (EGF, FGF, etc
Paper: Exploring Novel Frontiers: Leveraging STAT3 Signaling for Advanced Cancer Therapeutics. Taiwo Adesoye, et al. Cancers (Basel). 2024 Feb;16(3). PMC10854592, F2
Automatic matches of the figure's words to Homo sapiens gene names (unchecked): FGR, EGFR, STAT3, SRC, TWIST1, CCND1, RHOA

Caption: STAT3 signaling pathway: STAT3 activation is initiated by upstream activity including ligand binding by (a) cytokines (IL-6 and non-IL-6 family members), (b) growth factors (EGF, FGF, etc.) to respective receptor-linked kinases, and (c) non-receptor-linked kinases (Scr, ABL). This triggers JAK activation through phosphorylation (p), with subsequent receptor tyrosine phosphorylation and STAT3 phosphorylation at Tyr705. Activated STAT3 forms homodimers which translocate to the nucleus, bind consensus DNA, and regulate the transcription of target genes. Three main endogenous proteins negatively regulate the physiologic activation of the STAT3 signaling pathway; SOCS (suppressor of cytokine signaling), PTPs (protein tyrosine phosphatase), and PIAS (protein inhibitor of activated STAT). SOCS and PTPs interact directly with respective tyrosine kinase receptors and JAK. SOCS block recruitment of STAT3 and inhibit JAK kinase activity while PTPs dephosphorylate related JAK and can directly dephosphorylate STAT3 dimers. PIAS prevents STAT3 dimers from binding DNA. Created with BioRender.com
